# FGF19 (fibroblast growth factor 19)

Organism: Homo sapiens
Source: CollecTRI2
Regulator class: other regulator or complex
Content: signed links from curated resources and from text mining of abstracts (ExTRI2); counts in brackets are statements of an increase or a decrease

Activated targets (2):
- ASCL1 (achaete-scute family bHLH transcription factor 1): Pavlidis2021; PMID 26311466
- NEUROG2 (neurogenin 2): Pavlidis2021; PMID 26311466

Repressed targets (1):
- CYP7A1 (cytochrome P450 family 7 subfamily A member 1): GOA; PMID 19085950
